Organism: Homo sapiens

Regulation collected from pathway and interaction resources:
ADRM1+PSMA1+PSMA2+PSMA3+PSMA4+PSMA5+PSMA6+PSMA7+PSMB1+PSMB2+PSMB3+PSMB4+PSMB5+PSMB6+PSMB7+PSMC1+PSMC2+PSMC3+PSMC4+PSMC5+PSMC6+PSMD1+PSMD11+PSMD12+PSMD13+PSMD14+PSMD2+PSMD3+PSMD4+PSMD6+PSMD7+PSMD8+SEM1 complex inhibits [this complex] [SIGNOR; PMID 15571818]

Target: gL+RPS27A
Identifier: complex of P03212_P62979